Bbs7 (MGI:MGI:1918742)
GO-CAM causal activity model. Organism: Mus musculus.

Annotated activities:
- Bbs7 has RNA polymerase II-specific DNA-binding transcription factor binding [sequence orthology: GO_REF:0000008]
- Bbs7 acts causally upstream of or within brain development (results in development of brain) [genetic interaction: PMID 22228099]
- Bbs7 acts causally upstream of or within primary palate development (results in development of primary palate) [genetic interaction: PMID 22228099]
- Bbs7 acts causally upstream of or within smoothened signaling pathway (occurs in fibroblast) [genetic interaction: PMID 22228099]
- Bbs7 acts causally upstream of or within heart development (results in development of heart) [genetic interaction: PMID 22228099]
- Bbs7 acts causally upstream of or within regulation of transcription by RNA polymerase II [sequence orthology: GO_REF:0000008]
- Bbs7 acts causally upstream of or within intracellular protein localization [mutant phenotype: PMID 22228099]
- Bbs7 acts causally upstream of or within positive regulation of proteasomal ubiquitin-dependent protein catabolic process [sequence orthology: GO_REF:0000008]
- Bbs7 acts causally upstream of or within limb development (results in development of limb) [genetic interaction: PMID 22228099]
- Bbs7 acts causally upstream of or within eye development (results in development of eye) [genetic interaction: PMID 22228099]
Other statements:
- Bbs7 (located in axoneme) [direct assay: PMID 22302990]
- Bbs7 (located in centrosome) [direct assay: PMID 22302990]
- Bbs7 (located in ciliary basal body) [sequence orthology: PMID 22922713]
- Bbs7 (located in membrane (part of testis)) [direct assay: PMID 22139371]
- Bbs7 (located in nucleus) [direct assay: PMID 22302990]
- Bbs7 (located in photoreceptor outer segment (part of retina)) [direct assay: PMID 23943788]
- Bbs7 (part of BBSome (part of eye)) [direct assay: PMID 20080638]
- Bbs7 (part of BBSome (part of testis)) [direct assay: PMID 20080638]
- Bbs7 (part of BBSome (part of testis)) [direct assay: PMID 22072986]
- Bbs7 (part of BBSome) [sequence orthology: GO_REF:0000008]